Organism: Homo sapiens

Steps (the source gives no order; links and order are inferred where one step's product is used by another):

Step 1
MYC/Max {form 3} -> MYC/Max {active}
Location: nucleus
Enzyme or catalyst: HECT9 (HUWE1)
Where:
  MYC/Max {form 3} = complex of Max, MYC {O-phospho-L-serine at 62}
  MYC/Max {active} = complex of Max, MYC {ubiquitination, O-phospho-L-serine at 62}
PMID: 16269333
Next: step 2

Step 2: Complex assembly
MYC/Max {active} + Cbp/p300 -> MYC/Max/Cbp/p300 {active}
Location: nucleus
Where:
  Cbp/p300 = any of p300 (EP300), CBP (CREBBP)
  MYC/Max/Cbp/p300 {active} = complex of Max, Cbp/p300, MYC {ubiquitination, O-phospho-L-serine at 62}
PMID: 12776737, 16269333
Next: step 3, step 4

Step 3: Gene expression
Product: ODC (ODC1)
Positive regulators: MYC/Max/Cbp/p300 {active} [nucleus]
PMID: 12776737, 8356088, 8297793

Step 4: Gene expression
Product: eIF2A (EIF2S1)
Positive regulators: MYC/Max/Cbp/p300 {active} [nucleus]
PMID: 12776737, 8327497

Step 5: Gene expression
Product: RPL11
Positive regulators: MYC/Max {form 3} [nucleus]
PMID: 17599065
Next: step 6

Step 6: Complex assembly
MYC/Max {form 3} [nucleus] + RPL11 -> MYC/Max/RPL11 [nucleolus]
Where:
  MYC/Max/RPL11 = complex of Max, RPL11, MYC {O-phospho-L-serine at 62}
PMID: 17599065
Next: step 7

Step 7: Gene expression
Product: Nucleolin
Positive regulators: the process histone acetylation | MYC/Max/TRRAP/TIP60/TIP49A/TIP49B/BAF53 [nucleus] | Cbp/p300 [nucleus]
Inhibited by: MYC/Max/RPL11 [nucleolus]
Where:
  MYC/Max/TRRAP/TIP60/TIP49A/TIP49B/BAF53 = complex of BAF53 (ACTL6A), TIP49A (RUVBL1), Max, TIP49B (RUVBL2), TRRAP, TIP60 (KAT5), MYC {O-phospho-L-serine at 62}
PMID: 10606642, 12776177, 17599065, 16269333

Step 8: Gene expression
Product: UBF (UBTF)
Positive regulators: MYC/Max {form 3} [nucleus]
PMID: 15282543
Next: rRNA transcription

Step 9: Complex assembly
MYC/Max {form 3} + PIM1 {active} -> MYC/Max/PIM1
Location: nucleus
Where:
  MYC/Max/PIM1 = complex of Max, PIM1 {active}, MYC {O-phospho-L-serine at 62}
PMID: 17643117
Next: step 10, step 11

Step 10: Gene expression
Product: ID2
Positive regulators: MYC/Max/PIM1 [nucleus]
PMID: 17643117

Step 11: Gene expression
Product: Fra1 (FOSL1)
Positive regulators: MYC/Max/PIM1 [nucleus]
PMID: 17643117

Step 12: Gene expression
Product: MIR141
Positive regulators: MYC/Max {form 3} [nucleus]
PMID: 19745813

Step 13: Gene expression
Product: Cyclin B1 (CCNB1)
Positive regulators: MYC/Max {form 3} [nucleus]
PMID: 18408012, 12695333, 11522645

Step 14: Gene expression
Product: CAD
Positive regulators: MYC/Max/P-TEFb [nucleus]
Where:
  MYC/Max/P-TEFb = complex of Max, positive transcription elongation factor complex b, MYC {O-phospho-L-serine at 62}
PMID: 9869632, 9811896, 12177005, 11673469

Step 15: Gene expression
Product: CAD
Positive regulators: the process histone acetylation | MYC/Max/TRRAP/TIP60/TIP49A/TIP49B/BAF53 [nucleus]
PMID: 9869632, 12776177, 9811896, 11673469

Step 16: Gene expression
Product: BCAT1
Positive regulators: MYC/Max {form 3} [nucleus]
PMID: 8934531, 1340466

Step 17: Gene expression
Product: IRP2 (IREB2)
Positive regulators: MYC/Max {form 3} [nucleus]
PMID: 9924025

Step 18: Gene expression
Product: SHMT1
Positive regulators: MYC/Max {form 3} [nucleus]
PMID: 12138190

Step 19: Gene expression
Product: E2F3
Positive regulators: MYC/Max {form 3} [nucleus]
PMID: 10779353

Step 20: Gene expression
Product: eIF4E
Positive regulators: MYC/Max {form 3} [nucleus]
PMID: 18593934, 8327497

Step 21: Gene expression
Product: SERPINI1
Positive regulators: MYC/Max {form 3} [nucleus]
Inhibited by: the process DNA methylation

Step 22: Gene expression
Product: HSP90 (HSP90AA1)
Positive regulators: MYC/Max {form 3} [nucleus]
PMID: 14724288

Step 23: Gene expression
Product: MIR338
Positive regulators: MYC/Max {form 3} [nucleus]
PMID: 19745813

Step 24: Gene expression
Product: MINA53 (RIOX2)
Positive regulators: MYC/Max {form 3} [nucleus]
PMID: 12091391

Step 25: Gene expression
Product: BN51 (POLR3D)
Positive regulators: MYC/Max {form 3} [nucleus]
PMID: 10606642, 12695333

Step 26: Gene expression
Product: TAF4B
Positive regulators: MYC/Max {form 3} [nucleus]
PMID: 19020761

Step 27: Gene expression
Product: Survivin (BIRC5)
Positive regulators: MYC/Max {form 3} [nucleus]
PMID: 17170079

Step 28: Gene expression
Product: PFKM
Positive regulators: MYC/Max {form 3} [nucleus]
PMID: 10823814

Step 29: Gene expression
Product: Nbs1 (NBN)
Positive regulators: MYC/Max {form 3} [nucleus]
PMID: 12637527

Step 30: Gene expression
Product: LDHA
Positive regulators: MYC/Max {form 3} [nucleus]
PMID: 9192621

Step 31: Gene expression
Product: PRDX3
Positive regulators: MYC/Max {form 3} [nucleus]
PMID: 12011429

Step 32: Gene expression
Product: JPO1 (CDCA7)
Positive regulators: MYC/Max {form 3} [nucleus]
PMID: 11598121

Step 33: Gene expression
Product: MTA1
Positive regulators: MYC/Max {form 3} [nucleus]
PMID: 16172399

Step 34: Gene expression
Product: HMGIY (HMGA1)
Positive regulators: MYC/Max {form 3} [nucleus]
PMID: 10891489

Step 35: Gene expression
Product: BAX
Positive regulators: MYC/Max {form 3} [nucleus]
PMID: 11103792

Step 36: Gene expression
Product: Cyclin D2 (CCND2)
Positive regulators: Cbp/p300 [nucleus] | MYC/Max/TRRAP/GCN5/STAF65G/SPT3/TAF9/TAF10/TAF12/core Mediator [nucleus]
Where:
  MYC/Max/TRRAP/GCN5/STAF65G/SPT3/TAF9/TAF10/TAF12/core Mediator = complex of TAF10, Max, GCN5 (KAT2A), core mediator complex, TRRAP, TAF12, SPT3 (SUPT3H), STAF65G (SUPT7L), MYC {O-phospho-L-serine at 62}, TAF9
PMID: 12776737, 10508165, 11511535

Step 37: Gene expression
Product: TERT
Positive regulators: MYC/Max/TRRAP/GCN5/STAF65G/SPT3/TAF9/TAF10/TAF12/core Mediator [nucleus] | Cbp/p300 [nucleus]
PMID: 16287840, 10022128, 17967894

Step 38: Gene expression
Product: MIR200A
Positive regulators: MYC/Max {form 3} [nucleus]
PMID: 19745813

Step 39: Gene expression
Product: NME2
Positive regulators: the process histone acetylation | MYC/Max {form 3} [nucleus]
PMID: 11511539

Step 40: Gene expression
Product: GAPDH
Positive regulators: MYC/Max {form 3} [nucleus]
PMID: 10823814, 12695333

Step 41: Gene expression
Product: MIR429
Positive regulators: MYC/Max {form 3} [nucleus]
PMID: 19745813

Step 42: Gene expression
Product: PDCD10
Positive regulators: MYC/Max {form 3} [nucleus]
Inhibited by: the process DNA methylation

Step 43: Gene expression
Product: PEG10
Positive regulators: MYC/Max {form 3} [nucleus]
PMID: 16423995

Step 44: Gene expression
Product: MIR17
Positive regulators: MYC/Max {form 3} [nucleus]
PMID: 15944709

Step 45: Gene expression
Product: HSP60 (HSPD1)
Positive regulators: MYC/Max/TRRAP/GCN5/STAF65G/SPT3/TAF9/TAF10/TAF12/core Mediator [nucleus]
PMID: 11511539, 17967894

Step 46: Gene expression
Product: GPAT (GPAM)
Positive regulators: the process histone acetylation | MYC/Max/TRRAP/TIP60/TIP49A/TIP49B/BAF53 [nucleus]
PMID: 12776177

Step 47: Gene expression
Product: NPM1
Positive regulators: MYC/Max {form 3} [nucleus]
PMID: 11604407

Step 48: Gene expression
Product: MYCT1
Positive regulators: MYC/Max {form 3} [nucleus]
PMID: 11909865

Step 49: Gene expression
Product: eIF4G1
Positive regulators: MYC/Max {form 3} [nucleus]
PMID: 18593934

Step 50: Gene expression
Product: mimitin (NDUFAF2)
Positive regulators: MYC/Max {form 3} [nucleus]
PMID: 15774466

Step 51: Gene expression
Product: KIR3DL1
Positive regulators: MYC/Max {form 3} [nucleus]
PMID: 18987359

Step 52: Gene expression
Product: ENO1
Positive regulators: MYC/Max {form 3} [nucleus]
PMID: 10823814

Step 53: Gene expression
Product: NOXA (PMAIP1)
Positive regulators: MYC/Max {form 3} [nucleus]
PMID: 18042711

Step 54: Gene expression
Product: SNAI1
Positive regulators: MYC/Max {form 3} [nucleus] | SMAD3/SMAD4 {active} [nucleus]
Where:
  SMAD3/SMAD4 {active} = complex of Smad3 {O-phospho-L-serine at 423, O-phospho-L-serine at 425}, SMAD4
PMID: 18978814

Step 55: Gene expression
Product: BMI1
Positive regulators: MYC/Max {form 3} [nucleus]
PMID: 16537449

Step 56: Gene expression
Product: AEG-1 (MTDH)
Positive regulators: MYC/Max {form 3} [nucleus]
PMID: 17088530

Step 57: Gene expression
Product: MMP9
Positive regulators: MYC/Max {form 3} [nucleus]
PMID: 12816956

Step 58: Gene expression
Product: NME1
Positive regulators: the process histone acetylation | MYC/Max/TRRAP/TIP60/TIP49A/TIP49B/BAF53 [nucleus]
PMID: 12776177

Step 59: Gene expression
Product: MIR9-3
Positive regulators: MYC/Max {form 3} [nucleus]
PMID: 20173740

Step 60: Gene expression
Product: HSP60 (HSPD1)
Positive regulators: the process histone acetylation | MYC/Max/TRRAP/TIP60/TIP49A/TIP49B/BAF53 [nucleus]
PMID: 12776177, 11511539

Step 61: Gene expression
Product: CDK4
Positive regulators: MYC/Max/TRRAP/GCN5/STAF65G/SPT3/TAF9/TAF10/TAF12/core Mediator [nucleus]
PMID: 10688915, 17967894

Step 62: Gene expression
Product: TK1
Positive regulators: MYC/Max {form 3} [nucleus]
PMID: 9212167

Step 63: Gene expression
Product: LIN28B
Positive regulators: MYC/Max {form 3} [nucleus]
PMID: 19211792

Step 64: Gene expression
Product: p53 (TP53)
Positive regulators: MYC/Max {form 3} [nucleus]
PMID: 8494784

Step 65: Gene expression
Product: GLUT1 (SLC2A1)
Positive regulators: MYC/Max {form 3} [nucleus]
PMID: 10823814

Step 66: Gene expression
Product: RCC1
Positive regulators: MYC/Max {form 3} [nucleus]
PMID: 9178906

Step 67: Gene expression
Product: eIF4A1
Positive regulators: MYC/Max {form 3} [nucleus]
PMID: 18593934

Step 68: Gene expression
Product: PTMA
Positive regulators: the process histone acetylation | MYC/Max/TRRAP/TIP60/TIP49A/TIP49B/BAF53 [nucleus]
PMID: 8196628, 1989881, 12776177

Step 69: Gene expression
Product: DDX18
Positive regulators: MYC/Max {form 3} [nucleus]
PMID: 8861962

Step 70: Gene expression
Product: HSP70 (HSPA4)
Positive regulators: MYC/Max {form 3} [nucleus]
PMID: 6438521, 1562593

Step 71: Gene expression
Product: TfR (TFRC)
Positive regulators: MYC/Max {form 3} [nucleus]
PMID: 16508012

Step 72: Gene expression
Product: CDC25A
Positive regulators: MYC/Max {form 3} [nucleus]
PMID: 8700224

Step 73: Gene expression
Product: CAD
Positive regulators: MYC/Max/TRRAP/GCN5/STAF65G/SPT3/TAF9/TAF10/TAF12/core Mediator [nucleus]
PMID: 9869632, 9811896, 17967894

Step 74: Gene expression
Product: Dyskerin (DKC1)
Positive regulators: MYC/Max {form 3} [nucleus]
PMID: 17822678

Participating genes (80): ACTL6A, BAX, BCAT1, BIRC5, BMI1, CAD, CCNB1, CCND2, CDC25A, CDCA7, CDK4, CREBBP, DDX18, DKC1, E2F3, EIF2S1, EIF4A1, EIF4E, EIF4G1, ENO1, EP300, FOSL1, GAPDH, GPAM, HMGA1, HSP90AA1, HSPA4, HSPD1, HUWE1, ID2, IREB2, KAT2A, KAT5, KIR3DL1, LDHA, LIN28B, MAX, MMP9, MTA1, MTDH, MYC, MYCT1, NBN, NDUFAF2, NME1, NME2, NPM1, NUCLEOLIN, ODC1, PDCD10, PEG10, PFKM, PIM1, PMAIP1, POLR3D, PRDX3, PTMA, RCC1, RIOX2, RPL11, RUVBL1, RUVBL2, SERPINI1, SHMT1, SLC2A1, SMAD3, SMAD4, SNAI1, SUPT3H, SUPT7L, TAF10, TAF12, TAF4B, TAF9, TERT, TFRC, TK1, TP53, TRRAP, UBTF

Name of the pathway: Validated targets of C-MYC transcriptional activation
NCI-Nature Pathway Interaction Database myc_activpathway

Outcomes:
- rRNA transcription: positive regulators: RNA polymerase transcription factor SL1 complex
- rRNA transcription: positive regulators: TRRAP
- rRNA transcription: positive regulators: UBF (UBTF)
- rRNA transcription: positive regulators: MYC/Max {form 3}
- transcription from RNA polymerase III promoter: positive regulators: MYC/Max/TRRAP/GCN5/STAF65G/SPT3/TAF9/TAF10/TAF12/core Mediator